Action of MFX and CFX induced S-phase arrest and apoptosis
Moxifloxacin and ciprofloxacin induces S-phase arrest and augments apoptotic effects of cisplatin in human pancreatic cancer cells via ERK activation. Vikas Yadav, et al. BMC Cancer. 2015;15:581. PMC4531397, F9

Proposed mechanism of action of MFX and CFX induced S-phase arrest and apoptosis. MFX and CFX causes S-phase arrest by decreasing the levels of Cyclin-A, Cyclin-E, CDK2, p21 and p27 in both the cell lines. Both FQs also leads to activation of extrinsic pathway of apoptosis via caspase-8 and ERK1/2 which then disrupts mitochondrial membrane potential via activation of Bid and proapoptotic Bak, as well as downregulates Bax and antiapoptotic protein Bcl-xL, which finally promotes activation of caspase-9,3 and leads to apoptosis. Furthermore MFX and CFX also suppresses cell survival pathway by downregulating the levels of pAKT and cMYC
